Pathway figure: Regulation of Cellular Redox Signaling by Matricellular Proteins in Vascular Biology, Immunology, and Cancer
Paper: Regulation of Cellular Redox Signaling by Matricellular Proteins in Vascular Biology, Immunology, and Cancer. David D. Roberts, et al. Antioxid Redox Signal. 2017 Oct 20;27(12):874-911. PMC5653149, F1
Automatic matches of the figure's words to Homo sapiens gene names (unchecked): EGF, HBD, SPARC

Caption: Matricellular protein families. The thrombospondin family in vertebrates consists of five members. TSP1 and TSP2 are trimeric proteins linked through disulfides in the coiled-coil region that follows the N-terminal HBDs. TSP1 and TSP2 contain three TSRs, which are absent in TSP3, TSP4, and COMP. The latter constitute a second subfamily of homopentamers linked through their coiled-coil regions. A HBD is absent in COMP. The SPARC family consists of SPARC, SPARC-like 1/Hevin, two SPARC-related modular calcium binding proteins (SMOC1 and SMOC2), follistatin-like 1, and three PARC/osteonectin, cwcv, and kazal-like domains proteoglycan proteins (SPOCK1–3). The follistatin and acidic domains are conserved among the family members, but the EF-hand of SPARC is not conserved. The CCN family consists of six members: CCN1, CYR61 (cysteine-rich angiogenic protein 61); CCN2, CTGF; CCN3, NOV; CCN4, WISP1 (WNT1-inducible signaling pathway protein-1); CCN5, WISP2 (WNT1-inducible signaling pathway protein-2); and CCN6, WISP3 (WNT1-inducible signaling pathway protein-3). Tenascins are a family of hexameric proteins consisting of tenascin-C, tenascin-R, tenascin-X, and tenascin-W. The number of EGF-like repeats and fibronectin type 3 repeats are variable. The ADAMTS family contains 19 members with variable number of TSRs. ADAMTS, a disintegrin and metalloproteinase with thrombospondin motifs; CCN, CYR61, CTGF (connective tissue growth factor), and NOV (nephroblastoma overexpressed gene); COMP, cartilage oligomeric matrix protein; EF-hand, helix-loop-helix calcium-binding domain; EGF, epidermal growth factor; HBDs, heparin-binding domains; SPARC, secreted protein acidic and rich in cysteine; TSR, type 1 thrombospondin repeat. To see this illustration in color, the reader is referred to the web version of this article at www.liebertpub.com/ars
